Organism: Homo sapiens
Source: HumanCellMap, localization

Members (243):
- AATF, ACIN1, ADAR, AKAP17A, ANP32E, BAZ2B, BBS7, BCLAF1, BMS1, BOP1, BTF3, BTF3L4, BUD13, C18orf21, C19orf47, CAAP1, CACTIN, CCDC137, CCDC59, CCNK, CDC5L, CDK11A, CDK12, CDK13, CEBPZ, CHERP, CLASRP, CMSS1, COIL, CTNNBL1, CUSTOS, CWC15, CWC22, CWC25, CWF19L2, DCAF13, DDX10, DDX18, DDX21, DDX24, DDX27, DDX31, DDX41, DDX42, DDX46, DDX49, DDX50, DDX52, DDX54, DDX55
- DDX56, DHX16, DHX33, DHX37, DHX38, DIDO1, DKC1, DNAJC17, DNTTIP2, EBNA1BP2, EIF3B, EIF3J, ELOA, EPAS1, ERH, ESF1, EXOSC10, EXOSC9, FAM32A, FBL, FIP1L1, FSAF1, FTSJ3, GNL2, GNL3, GNL3L, GPATCH4, GPATCH8, GTF2F2, GTPBP4, H1-10, H1-2, H1-4, HEATR1, HMGN2, IK, IMP3, ISG20L2, KIN, KNOP1, KRI1, KRR1, LARP7, LAS1L, LENG8, LLPH, LYAR, MAK16, MFAP1, MKI67
- MMTAG2, MNX1, MPHOSPH10, MYBBP1A, NACA, NAT10, NCL, NEPRO, NGDN, NIFK, NKAPD1, NKRF, NKTR, NMT1, NOC2L, NOC3L, NOL10, NOL11, NOL6, NOL7, NOL8, NOL9, NOLC1, NOM1, NOP14, NOP16, NOP2, NOP53, NOP56, NOP58, NPM1, NPM3, NSRP1, NUDT21, NVL, PARN, PAXBP1, PDCD11, PES1, PHF10, PHF3, PHRF1, PINX1, PNISR, PPM1G, PRP4K, PRPF4, PSME2, PUM3, PWP2
- RBBP6, RBM17, RBM19, RBM25, RBM26, RBM27, RBM28, RBM34, RBM5, RBMX2, RECQL5, REXO4, RNPS1, RP9, RPL14, RPP38, RRP1, RRP12, RRP15, RRP1B, RRP36, RRP7A, RRP8, RRP9, RRS1, RSL1D1, RSRC2, SAP30BP, SART1, SCAF1, SDAD1, SENP3, SET, SETD2, SF3A3, SF3B2, SFSWAP, SIRT1, SLBP, SLTM, SLX9, SNW1, SON, SPTY2D1, SRFBP1, SRRM1, SRRM2, SRSF11, SUB1, SURF6
- SYMPK, TBL3, TCERG1, TCOF1, TEX10, TFIP11, THOC2, THRAP3, TOP2B, TRMT1L, TSR1, TTC14, U2SURP, UBTF, URB1, URB2, USP36, UTP14A, UTP15, UTP18, UTP20, UTP3, VIRMA, WAC, WDR3, WDR36, WDR43, WDR46, WDR75, WRN, XPO5, YTHDC1, ZC3H13, ZC3H18, ZFC3H1, ZNF106, ZNF273, ZNF346, ZNF420, ZNF451, ZNF638, ZRANB2, ZSCAN21

Category: nucleolus